Relations of Homo sapiens METTL8 in Comparative Toxicogenomics Database, through Pathway Commons
This database curates links between chemicals and genes. Its gene-to-gene pairs are inferred by rule, often only because both genes are linked to the same chemical, so the cited papers may not show a direct effect.

METTL8 has its expression controlled by NOG [PMID 27188386].
METTL8 has its state changed by AQP7 [PMID 11972053, 32406909]; AQP9 [PMID 11972053, 19341753, 32406909]; AS3MT [PMID 28537708, 32406909]; CTSL [PMID 23968587, 32406909]; GSTO1 [PMID 16930657, 32406909]; PNP [PMID 12928150, 19248796, 32406909]; SLCO1B1 [PMID 16479312, 32406909].
METTL8 is affected by (-)-epigallocatechin 3-gallate [PMID 22079256]; 17beta-estradiol [PMID 31614463]; Aflatoxin B2 alpha [PMID 30157460]; N(alpha)-methyl-L-tryptophan [PMID 31054353]; acrolein [PMID 32699268]; aflatoxin B1 [PMID 30157460]; all-trans-retinoic acid [PMID 23724009, 33167477]; alpha-pinene [PMID 32699268]; arsenite(3-) [PMID 32406909]; benzo[a]pyrene [PMID 22228805, 26238291, 27901495]; benzo[a]pyrene diol epoxide I [PMID 26238291]; benzo[e]pyrene [PMID 30157460]; calcitriol [PMID 21592394]; cisplatin [PMID 27392435]; copper(II) sulfate [PMID 19549813]; dorsomorphin [PMID 27188386]; doxorubicin [PMID 29803840]; entinostat [PMID 26272509, 27188386]; formaldehyde [PMID 27664576]; gallic acid [PMID 34408198]; methapyrilene [PMID 30157460]; methylmercury chloride [PMID 28001369]; ozone [PMID 32699268]; phenobarbital [PMID 19159669]; phenylmercury acetate [PMID 26272509, 27188386].
METTL8 is affected by potassium chromate [PMID 22079256]; ribonucleotide; testosterone [PMID 21592394]; trichostatin A [PMID 24935251, 26272509, 27188386]; urethane [PMID 28818685]; valproic acid [PMID 23179753, 25979313, 26272509, 27188386]; volatile organic compound [PMID 32699268].
METTL8 is in a complex with G3BP1.